Organism: Homo sapiens
Source: DisGeNet, disease

Members (8):
ABCB4, BCL2L11, GPR35, HIF1A, MST1, NOS2, TCF4, UBASH3A

Category: Primary sclerosing cholangitis